Caption: The process of hexosamine biosynthetic pathway (HBP) and O-GlcNAcylation. HBP integrates multiple metabolic pathways and the end product UDP-GlcNAc acts as a sugar donor for protein O-GlcNAcylation. HK hexokinase, GPI glucose-6-phosphate isomerase, GFAT glutamine:fructose-6-phosphate amidotransferase, GNAT glucosamine 6-phosphate N-acetyltransferase, PGM phosphoglucomutase, UAP UDP-N-acetylglucosamine pyrophosphorylase, TCA tricarboxylic acid cycle, OXPHOS oxidative phosphorylation
Paper: O-GlcNAcylation: an important post-translational modification and a potential therapeutic target for cancer therapy. Qingsong Lu, et al. Mol Med. 2022;28:115. PMC9476278, F1
Pathway figure: O-GlcNAcylation: an important post-translational modification and a potential therapeutic target for cancer therapy
